Benzo(a)pyrene
Solea senegalensis, Comparative Toxicogenomics Database, MeSH D001564

Benzo(a)pyrene results in increased expression of protein:
- ACTB, CTSLB, GPX4B, PEBP1, TIMP2 (PMID 20719421)

Benzo(a)pyrene results in decreased expression of protein:
- APOA-IV3, MT1, PRDX6 (PMID 20719421)

Interactions in context:
- [Cadmium Chloride co-treated with Benzo(a)pyrene] results in increased expression of ACTB protein (PMID 20719421)
- [Cadmium Chloride co-treated with Benzo(a)pyrene] results in increased expression of APOA-IV3 protein (PMID 20719421)
- [Cadmium Chloride co-treated with Benzo(a)pyrene] results in increased expression of CTSLB protein (PMID 20719421)
- [Cadmium Chloride co-treated with Benzo(a)pyrene] affects the expression of GPX4B protein (PMID 20719421)
- [Cadmium Chloride co-treated with Benzo(a)pyrene] results in decreased expression of MT1 protein (PMID 20719421)
- [Cadmium Chloride co-treated with Benzo(a)pyrene] results in decreased expression of PEBP1 protein (PMID 20719421)
- [Cadmium Chloride co-treated with Benzo(a)pyrene] results in increased expression of PRDX6 protein (PMID 20719421)
- [Cadmium Chloride co-treated with Benzo(a)pyrene] results in increased expression of TIMP2 protein (PMID 20719421)
